phoP regulon
Bacillus subtilis 168, CoryneRegNet 7

Regulator gene: BSU_29110, two-component response regulator

Targets (15):
Operon starting at BSU_29110
  - phoP (BSU_29110), two-component response regulator: site TGTCATGAAAGTATTATCCTAATAAAAAG and ATCATAAACGTCTTTATTTCTTTTAAAAATGATGTAAAAGGCGAATTGTCGGAA and ATAAAATCATGAAACATGTTAAGATGACATAAAATAGAGA and ATTGTTACTCTTTTACAGTACAATTTGGA, experimental (DBTBS), PMID 15205429
Operon starting at BSU_23150
  - resA (BSU_23150), extracytoplasmic thioredoxin involved in cytochrome c maturation (lipoprotein): site ACGCTTTCTAAATTTCACATAACCTTCAAAAAGTAAGAAATGTGAAATGAACGTGCAATGATATAATT, experimental (DBTBS), PMID 9988472
  - resD (BSU_23120), two-component response regulator (ResD / ResE): site CGACACAGTTCTCAAACTTTCTCACGATTTGATAAAATGAAAGTAACAGAAGGAAAGCAGGGGGAAAACA, experimental (DBTBS), PMID 9988472
Operon starting at BSU_35750
  - tagA (BSU_35750), N-acetylmannosamine (ManNAc) C4 hydroxyl of a membrane-anchored N-acetylglucosaminyl diphospholipid (GlcNAc-pp-undecaprenyl, lipid I) glycosyltransferase: site CGGTTTTTAACTATATAAATAGAATCTTAA and GGAAACATATTTAAATTTAATGTAAAGATAATGTTAATCCTTTGTTGAAGATTTATGTTAAAATATAAGGTAGCTTGATTTTGCTT and AACAGAGACTATTCACAATATTCCTTATGTTAACAGTAACT, experimental (DBTBS), PMID 9457886
Operon starting at BSU_35740
  - tagD (BSU_35740), glycerol-3-phosphate cytidylyltransferase: site GTCTGAGTGTAATTACATATTTTGGAATGTTTTTCTCCTCATGAGTACTTAACCTTTTTTA and ATGAAAAAAGTTATCACATATGGAACTTTTGATTTACTGCATTGGGG and TGTTTTTAATAGTGTTTAACATTAGGAA, experimental (DBTBS), PMID 9457886
- vpr (BSU_38090), extracellular serine protease: experimental (DBTBS), PMID 16291680
- yfkN (BSU_07840), exported 2',3'-cyclic-nucleotide 2'-phosphodiesterase, 2' (or 3') nucleotidase and 5' nucleotidase: site AATAGTTACAAAATATTCTTACAATAG, experimental (DBTBS), PMID 16291680
- yjdB (BSU_11990), putative exported protein; phage island: site ATTATTAACATTTATTTACAAGGA, experimental (DBTBS), PMID 16291680
Operon starting at BSU_13320
  - ykoL (BSU_13330), hypothetical protein: site AAAATCTTCGTAAACATAAATTCTTTACATTAGATTCATACCACGTTCATTTAAAAAGAG, experimental (DBTBS), PMID 10671441, 14762014, 16030210
Operon starting at BSU_02140
  - glpQ (BSU_24180), glycerophosphodiester phosphodiesterase (exolytic cleavage of individual teichoic acid monomer units): site GAAAGACACATAAAAGATTAATAGTTTTCCAACACGCCGTTTACATCCGT, experimental (DBTBS), PMID 10913081, 16291680
- phoA (BSU_09410), alkaline phosphatase A: site GCGTTTTTTCATTTCCTTACAAGGCTTTCATTATTGTTTACATGATCAACAGCCGCATTTAACAAAGTT, experimental (DBTBS), PMID 9593301, 16291680
Operon starting at BSU_05740
  - phoB (BSU_05740), alkaline phosphatase III (promiscuous, heptaprenylglyceryl phosphate is a substrate): site TCTTGTAAATCCAATCTTTAAAATCGATTAATACTAGCTTAACAGTTTAAAAATATAAT and CTAAAACTTCTCATAAAAGAATAACCATTATTTAAGGGTGCCAGTTCAT, experimental (DBTBS), PMID 9335276, 16030210, 16291680
- phoD (BSU_02620), secreted phosphodiesterase (endo-hydrolysis at non-specific sites throughout the cell wall teichoic acid polymer): site TTCAGCGCTTACAATCAGTTCACACTTCTTCACAGTCGTTTAACAATGAT, experimental (DBTBS), PMID 10094677, 16291680
Operon starting at BSU_24990
  - pstS (BSU_24990), phosphate ABC transporter (phosphate binding lipoprotein): site CACTGATTTACAAAACCTTAACATTCGGTTCAAACCCTTTTTACATAGAAC, experimental (DBTBS), PMID 9593301, 9098050, 16291680
- yhbH (BSU_08980), factor involved in shape determination: experimental (DBTBS), PMID 11988534
